Possible Homo sapiens genes, matched automatically to the figure's text: TP53, TP63, TP73, CDKN2A, H3P10, CDKN1A, TCEAL1, NSG1, H3P16, E2F1, E2F2, E2F3, E2F4, E2F5, E2F6, E2F7, E2F8, ASPRV1

Caption: Molecular circuitry driving cellular senescence. Healthy cells exposed to DNA damage, oxidative stress, telomere erosion or other insults transit into a senescent state. (A) Telomere attrition and telomerase control Telomeres (chromosome-end structures) progressively shorten, propelling cells toward senescence. (B) Central role of the p53-p21 and p16-Rb axes Stress signals activate p53 → p21 and p16 → hypophosphorylated Rb (hypo-Rb) → E2F pathways; both routes inhibit cyclin-CDK complexes, impose cell-cycle arrest and trigger senescence. (C) Regulation and impact of the senescence-associated secretory phenotype (SASP) Senescent cells release SASP factors that reinforce their own senescence (autocrine loop) and, via paracrine action, propagate senescence to neighboring cells; SASP additionally fuels chronic low-grade inflammation (inflammaging)
Paper: Research advances and application prospects of CAR-T therapy in the treatment of age-related diseases. Xiaoge An, et al. Front Immunol. 2026 Jun 18;17(NA). PMC13323922, F2
Pathway figure: Molecular circuitry driving cellular senescence
